A KEGG ortholog group

Functional classification:
  KEGG Orthology (KO) > Brite Hierarchies > Protein families: metabolism > Polyketide biosynthesis proteins
  Polyketide biosynthesis proteins > Polyketide synthase (PKS) > Type II PKS > C9-C14 cyclized polyketide type > Spore pigment PKS

Name of this ortholog: aromatase
KEGG ortholog K14670
Symbol: whiEVI

References:
  Yu TW and Hopwood DA. Ectopic expression of the Streptomyces coelicolor whiE genes for polyketide spore pigment synthesis and their interaction with the act genes for actinorhodin biosynthesis. Microbiology 141 ( Pt 11):2779-91 (1995) PMID:8535506
  Rawlings BJ. Biosynthesis of polyketides (other than actinomycete macrolides). Nat Prod Rep 16:425-84 (1999) PMID:10467738
